A KEGG ortholog group

This ortholog is heat shock factor 2-binding protein.
KEGG ortholog K25791
Symbol: HSF2BP

Genes in model organisms
- Homo sapiens (human): HSF2BP
- Rattus norvegicus (rat): Hsf2bp
